KDM2B
Type: protein
Organism: Homo sapiens
Identifier: Q8NHM5
Protein name: Lysine-specific demethylase 2B

Curated causal relations that act on it:
1. 2-oxoglutarate(2-) (small molecule) up-regulates the activity of KDM2B by chemical activation.
  Evidence (PMID 29981745): Histone lysine demethylases (KDMs) are 2-oxoglutarate-dependent dioxygenases (2-OGDDs) that regulate gene expression by altering chromatin structure.  2-OG is a central intermediate of the Krebs cycle, where it is produced by isocitrate dehydrogenase (IDH) isoenzymes 2 and 3.
2. EPAS1 (Endothelial PAS domain-containing protein 1) increases the expression of KDM2B by transcriptional regulation.
  Evidence (PMID 32938217; Homo sapiens): To this end, we confirm that KDM3A, KDM4B, KDM4C, KDM5B, KDM5C, and KDM62 are direct targets of HIF-1a while extent the list of known targets to KDM2A, KDM2B, KDM4D, KDM5A, and KDM6A. The results demonstrated that majority of the KDMs were similarly induced (KDM2A, KDM2B, KDM3A, KDM4B, KDM4C, KDM4D, KDM5A, KDM5B, KDM5C, KDM6B, and KDM7A) or repressed (KDM NO66 and KDM1A) by both HIF-1a and HIF-2a.
3. HIF1A (Hypoxia-inducible factor 1-alpha) increases the expression of KDM2B by transcriptional regulation.
  Evidence (PMID 32938217; Homo sapiens): To this end, we confirm that KDM3A, KDM4B, KDM4C, KDM5B, KDM5C, and KDM62 are direct targets of HIF-1a while extent the list of known targets to KDM2A, KDM2B, KDM4D, KDM5A, and KDM6A. The results demonstrated that majority of the KDMs were similarly induced (KDM2A, KDM2B, KDM3A, KDM4B, KDM4C, KDM4D, KDM5A, KDM5B, KDM5C, KDM6B, and KDM7A) or repressed (KDM NO66 and KDM1A) by both HIF-1a and HIF-2a.